Transport systems of one family in the Transporter Classification Database (P-P-bond-hydrolysis-driven transporters).

SNX1 - 33 of Homo sapiens. These proteins may be constituents of various ESCRT complexes.
Example: SNX1 - 33 of Homo sapiens
Substrates: protein
Proteins: SNX1 (Q13596) - Sorting nexin-1 - Homo sapiens (Human) - Endosome membrane / Peripheral membrane protein / Cytoplasmic side; SNX2 (O60749) - Sorting nexin-2 - Homo sapiens (Human); SNX3 (O60493) - Sorting nexin-3 - Homo sapiens (Human) - Early endosome; SNX4 (O95219) - Sorting nexin-4 - Homo sapiens (Human); SNX5 (Q9Y5X3) - Sorting nexin-5 - Homo sapiens (Human); SNX6 (Q9UNH7) - Sorting nexin-6 - Homo sapiens (Human); SNX7 (Q9UNH6) - Sorting nexin-7 - Homo sapiens (Human); SNX8 (Q9Y5X2) - Sorting nexin-8 - Homo sapiens (Human); LZTS1 (Q9Y5W1) - Leucine zipper putative tumor suppressor 1 - Homo sapiens (Human) - Cytoplasm; SNX10 (Q9Y5X0) - Sorting nexin-10 - Homo sapiens (Human) - 1 TMS; SNX11 (Q9Y5W9) - Sorting nexin-11 - Homo sapiens (Human) - 1 TMS - Membrane / Peripheral membrane protein / Cytoplasmic side; SNX12 (Q9UMY4) - Sorting nexin-12 - Homo sapiens (Human) - Membrane / Peripheral membrane protein / Cytoplasmic side; SNX13 (Q9Y5W8) - Sorting nexin-13 - Homo sapiens (Human) - 1 TMS - Early endosome membrane / Peripheral membrane protein / Cytoplasmic side; SNX14 (Q9Y5W7) - Sorting nexin-14 - Homo sapiens (Human) - 1 TMS - Lysosome membrane / Multi-pass membrane protein; SNX15 (Q9NRS6) - Sorting nexin-15 - Homo sapiens (Human); SNX16 (P57768) - Sorting nexin-16 - Homo sapiens (Human); SNX17 (Q15036) - Sorting nexin-17 - Homo sapiens (Human) - Cytoplasm; SNX18 (Q96RF0) - Sorting nexin-18 - Homo sapiens (Human) - 1 TMS - Endomembrane system / Peripheral membrane protein / Cytoplasmic side; SNX19 (Q92543) - Sorting nexin-19 - Homo sapiens (Human) - 2 TMS; SNX20 (Q7Z614) - Sorting nexin-20 - Homo sapiens (Human) - 1 TMS; SNX21 (Q969T3) - Sorting nexin-21 - Homo sapiens (Human); SNX22 (Q96L94) - Sorting nexin-22 - Homo sapiens (Human) - Cytoplasmic vesicle membrane / Peripheral membrane protein / Cytoplasmic side; KIF16B (Q96L93) - Kinesin-like protein KIF16B - Homo sapiens (Human) - 1 TMS - Cytoplasm; SNX24 (Q9Y343) - Sorting nexin-24 - Homo sapiens (Human) - Cytoplasmic vesicle membrane / Peripheral membrane protein / Cytoplasmic side; SNX25 (Q9H3E2) - Sorting nexin-25 - Homo sapiens (Human) - Endosome membrane / Peripheral membrane protein; ARHGAP33 (O14559) - Rho GTPase-activating protein 33 - Homo sapiens (Human); SNX27 (Q96L92) - Sorting nexin-27 - Homo sapiens (Human) - Cytoplasm; Noxo1 (Q8VCM2) - NADPH oxidase organizer 1 - Mus musculus (Mouse) - Cell membrane / Peripheral membrane protein / Cytoplasmic side; SNX29 (Q8TEQ0) - Sorting nexin-29 - Homo sapiens (Human) - 1 TMS; SNX30 (Q5VWJ9) - Sorting nexin-30 - Homo sapiens (Human) - Early endosome membrane / Peripheral membrane protein / Cytoplasmic side; Saraf (Q8N9S4) - Store-operated calcium entry-associated regulatory factor - Mus musculus (Mouse) - 3 TMS - Endoplasmic reticulum membrane / Single-pass type I membrane protein; SNX32 (Q86XE0) - Sorting nexin-32 - Homo sapiens (Human); SNX33 (Q8WV41) - Sorting nexin-33 - Homo sapiens (Human) - 1 TMS - Cytoplasm
Structures: 4HAS, 2MXC, 2YPS, 5F0J, 5F0L, 5F0M, 5F0P, 3FOG, 3LUI, 4GXB, 4TKN, 5ZN9, 6SAK

This is The Sorting Nexins of the ESCRT Complexes (SN-ESCRT) (TC 3.A.34).